Sleep regulatory factors and their mechanisms of sleep-wake regulation
Insomnia: the gut microbiome connection, prospects for probiotic and postbiotic therapies, and future directions. Qiong Wu, et al. J Adv Res. 2026 Apr;82(NA). PMC13000951, F1

Sleep regulatory factors and their mechanisms of sleep-wake regulation. The figure shows the brain regions where various sleep regulatory factors are released and the connections between the different regulators. Two types of sleep regulatory neurons are depicted: sleep-promoting neurons (illustrated with blue circles) and wake-promoting neurons (illustrated with red circles). The sleep-promoting center primarily inhibits cortical activity through the release of GABA and Gal in the Ventrolateral Preoptic Nucleus (VLPO). Additionally, melatonin (Mel) released from the pineal gland of the brain exerts a sleep-promoting effect. There are two wake-promoting pathways (represented by purple and green arrows, respectively), the neurons and brain regions involved in the pathway are indicated by the dots in purple and green. Other sleep regulatory factors (illustrated with black circles) have an influence on the regulation of the sleep-wake system. (a) The activation process of neurotransmitter transmission at the synapse is illustrated, using GABA as an example. GABA is synthesized, stored, and transported in vesicles through vesicular inhibitory amino acid transporters until during neurotransmission from the presynaptic membrane of the preceding neuron into the synaptic cleft, where it binds to corresponding receptors (GABAAR and GABACR) on the postsynaptic neuron to open the ion channels, allowing Cl- to flow into cell, thereby reducing the likelihood of generating action potentials and inhibiting the activity of the next neuron. GABABR metabotropic receptors can either open K+ or Ca2+ channels through G protein activation, removing positively charged ions from cells, or hyperpolarize cell membranes, leading to neuronal inhibition and promoting sleep. GABA can be transported back to the presynaptic membrane neurons by GABA transporters from the synaptic cleft for reuse, and it may also be inactivated by GABA transaminase. (b) The balance between the ACh and 5-HT systems in the brainstem region regulates NREM and REM sleep. Abbreviations: Sleep regulatory factors: 5-HT, 5-hydroxytryptamine; Ach, acetylcholine; BDNF, brain-derived neurotrophic factor; DA, dopamine; GABA, γ-aminobutyric acid; Gal, galanin; HA, histamine; Mel, melatonin; MCH, melanin concentration hormone; NO, Nitric oxide; NA, noradrenaline; ORX, orexin. Brain location (bolded font in the figure): BF, basal forebrain; DR, dorsal raphe; LC, locus coeruleus; TMN, tuberomammillary nucleus; VLPO, ventrolateral preoptic nucleus. Receptor: β2, noradrenergic β2, receptor; GABA receptor including GABAA, GABAB and GABAC; TrkB, tyrosine Kinase receptor B. NREM, non-rapid eye movement; REM, rapid eye movement
